Equation: an oligoglycosyl-(1->4)-beta-D-glucosyl-(1<->1)-ceramide + H2O = an oligoglycosyl-(1->4)-D-glucose + an N-acyl-sphingoid base
Participants:
- an oligoglycosyl-(1->4)-beta-D-glucosyl-(1<->1)-ceramide [oligoglycosyl-(1→4)-β-D-glucosyl-(1↔1)-ceramide]: CHEBI:136875; formula C10H16NO8R3, charge 0; SMILES *O[C@H]1[C@H](O)[C@@H](O)[C@H](OC[C@H](NC([1*])=O)[C@@H]([2*])O)O[C@@H]1CO
- H2O [water]: CHEBI:15377; formula H2O, charge 0; SMILES O
- an oligoglycosyl-(1->4)-D-glucose [oligoglycosyl-(1→4)-D-glucose]: CHEBI:156536; formula C6H11O6R, charge 0; SMILES *O[C@H]1[C@H](O)[C@@H](O)C(O)O[C@@H]1CO
- an N-acyl-sphingoid base [N-acylsphingoid]: CHEBI:83273; formula C4H7NO3R2, charge 0; SMILES [1*][C@@H](O)[C@H](CO)NC([2*])=O
Reaction SMILES (left to right): *O[C@H]1[C@H](O)[C@@H](O)[C@H](OC[C@H](NC([1*])=O)[C@@H]([2*])O)O[C@@H]1CO.[H]O[H]>>*O[C@H]1[C@H](O)[C@@H](O)C(O)O[C@@H]1CO.[1*][C@@H](O)[C@H](CO)NC([2*])=O
Status: approved, chemically balanced.
General form of 5 reaction(s):
- a ganglioside GM3 + H2O = N-acetyl-alpha-neuraminosyl-(2->3)-beta-D-galactosyl-(1->4)-D-glucose + an N-acyl-sphingoid base (RHEA:65540)
- a ganglioside GM1 + H2O = beta-D-Gal-(1->3)-beta-D-GalNAc-(1->4)-[alpha-Neu5Ac-(2->3)]-beta-D-Gal-(1->4)-D-Glc + an N-acyl-sphingoid base (RHEA:65544)
- a ganglioside Fuc-GM1 + H2O = alpha-Fuc-(1->2)-beta-Gal-(1->3)-beta-GalNAc-(1->4)-[alpha-Neu5Ac-(2->3)]-beta-Gal-(1->4)-Glc + an N-acyl-sphingoid base (RHEA:65548)
- a beta-D-galactosyl-(1->4)-beta-D-glucosyl-(1<->1)-ceramide + H2O = lactose + an N-acyl-sphingoid base (RHEA:65552)
- a globoside GalGb4Cer + H2O = beta-D-Gal-(1->3)-beta-D-GalNAc-(1->3)-alpha-D-Gal-(1->4)-beta-D-Gal-(1->4)-D-Glc + an N-acyl-sphingoid base (RHEA:65556)

Enzymes curated in Swiss-Prot (3 proteins, 3 organisms):
- Cyanea nozakii (Jellyfish): (Q9GV16; experimental; PMID:10882727)
- Hydra vulgaris (Hydra) (Hydra attenuata): (Q6L6S1; experimental; PMID:15320336)
- Rhodococcus equi (strain 103S) (Prescottella equi): REQ_38260 (A0A3S5YBC7; physiological direction left-to-right; experimental; PMID:28179425)

Literature: PMID:10882727, PMID:15320336, PMID:3771534

Enzyme classification: EC 3.2.1.123, endoglycosylceramidase
Gene Ontology function: GO:0047876 endoglycosylceramidase activity
Cross-references: MetaCyc ENDOGLYCOSYLCERAMIDASE-RXN; KEGG R04118
Rhea entry RHEA:22288.
